Brain development enabled by bcas3 Drer
GO-CAM causal activity model. Organism: Danio rerio.
Gene products: bcas3

Activities:
1. activity of bcas3 [mutant phenotype: PMID 40481608]
   is causally upstream of or within brain development [mutant phenotype: PMID 40481608]
2. activity of bcas3 [mutant phenotype: PMID 40481608]
   is causally upstream of or within locomotion [mutant phenotype: PMID 40481608]
3. activity of bcas3 [mutant phenotype: PMID 40481608]
   is causally upstream of or within swimming behavior [mutant phenotype: PMID 40481608]
4. activity of bcas3 [mutant phenotype: PMID 40481608]
   is causally upstream of or within exploration behavior [mutant phenotype: PMID 40481608]
5. activity of bcas3 [mutant phenotype: PMID 40481608]
   is causally upstream of or within aggressive behavior [mutant phenotype: PMID 40481608]
6. activity of bcas3 [mutant phenotype: PMID 40481608]
   is causally upstream of or within social behavior [mutant phenotype: PMID 40481608]